Reaction: L-glutamine (MNXM37) + L-glutamate (MNXM741173) + L-tryptophan (MNXM741553) = Glutaminyl-Tryptophanyl-Glutamate (MNXM744711) + 2 H2O (WATER)
Mass and charge balanced.
Compounds:
- L-glutamine (MNXM37; chebi:58359), C5H10N2O3, charge 0, SMILES NC(=O)CC[C@H]([NH3+])C(=O)[O-]
- L-glutamate (MNXM741173; chebi:29985), C5H8NO4, charge -1, SMILES [NH3+][C@@H](CCC(=O)[O-])C(=O)[O-]
- L-tryptophan (MNXM741553; chebi:57912), C11H12N2O2, charge 0, SMILES [NH3+][C@@H](CC1=CNC2=C1C=CC=C2)C(=O)[O-]
- Glutaminyl-Tryptophanyl-Glutamate (MNXM744711; biggM:glntrpglu), C21H26N5O7, charge -1, SMILES NC(=O)CC[C@@H](N)C(=O)N[C@@H](CC1=CNC2=C1C=CC=C2)C(=O)N[C@H](CCC(=O)[O-])C(=O)O
- H2O (WATER; mnx:WATER), H2O, charge 0, SMILES [H]O[H]

The same reaction in each source database:
- BiGG: L-Glutamine + L-Glutamate + L-Tryptophan = 2 H2O H2O + Glutaminyl-Tryptophanyl-Glutamate
- VMH: 2 Water + Glutaminyl-Tryptophanyl-Glutamate => L-glutamate + L-glutamine + L-tryptophan

Names: Metabolism (Formation/Degradation) of GlnTrpGlu

Source identifiers: BiGG GLNTRPGLUr, VMH GLNTRPGLUr
MetaNetX MNXR157795
